Complex: FEM1A-NFKB1(p50)-PTGER4 complex
Species: Homo sapiens
Database: CORUM
Description: Co-immunoprecipitation experiments demonstrated that EP4 interacted with not only EPRAP but also p105 and p50. The direct interaction and complex formation among EP4, EPRAP, and NFkappaB may participate in the anti-inflammatory function mediated by PGE2 (PMID: 18270204). NFKB1 is post-translationally cleaved to form the p50 subunit.
Synonyms: EPRAP-p50-EP4 complex
Functions: G protein-coupled receptor signaling pathway
Cell line: HEK293 cells
Purification: coimmunoprecipitation
Reference: PMID 18270204

Subunits (3):
- NFKB1 (nuclear factor kappa B subunit 1): Nuclear factor NF-kappa-B p105 subunit
- PTGER4 (prostaglandin E receptor 4): Prostaglandin E2 receptor EP4 subtype
- FEM1A (fem-1 homolog A): Protein fem-1 homolog A
